Organism: Mus musculus
Source: TRRUST v2
Content: regulatory links found by sentence-based text mining and checked by hand

Repressed targets (3):
- Calr (calreticulin): PMID 11106640
- Pou5f1 (POU domain, class 5, transcription factor 1): PMID 17194449, 7823919
- Rnd2 (Rho family GTPase 2): PMID 21965613

Targets, direction not stated (1):
- Fabp7 (fatty acid binding protein 7, brain): PMID 20111703

Transcription factor: Nr2f1 (nuclear receptor subfamily 2, group F, member 1)
